MNXR161287: Phospholipid: diacylglycerol acyltransferase (16:1(9Z)/20:5(5Z,8Z,11Z,14Z,17Z)/18:3(6Z,9Z,12Z))

Reaction: 1,2-Diacyl-sn-glycerol(16:1(9Z)/20:5(5Z,8Z,11Z,14Z,17Z)) + Phosphatidylethanolamine(18:2(9Z,12Z)/18:3(6Z,9Z,12Z)) = 1-18:2(9Z,12Z)-2-lysophosphatidylethanolamine + Triacylglycerol (16:1(9Z)/20:5(5Z,8Z,11Z,14Z,17Z)/18:3(6Z,9Z,12Z))
Not balanced or not checked.
Compounds:
- 1,2-Diacyl-sn-glycerol(16:1(9Z)/20:5(5Z,8Z,11Z,14Z,17Z)) (MNXM1091529; biggM:12dgr1619Z205n3)
- Phosphatidylethanolamine(18:2(9Z,12Z)/18:3(6Z,9Z,12Z)) (MNXM1093894; biggM:pe182n6183n6)
- 1-18:2(9Z,12Z)-2-lysophosphatidylethanolamine (MNXM1091656; biggM:1agpe182)
- Triacylglycerol (16:1(9Z)/20:5(5Z,8Z,11Z,14Z,17Z)/18:3(6Z,9Z,12Z)) (MNXM1094208; biggM:tag1619Z205n3183n6)

The same reaction in each source database:
- BiGG PLDAGAT_HDE_EPA_GLNA_PE_13_c (Phospholipid: diacylglycerol acyltransferase (16:1(9Z)/20:5(5Z,8Z,11Z,14Z,17Z)/18:3(6Z,9Z,12Z))): 1-18:2(9Z,12Z)-2-lysophosphatidylethanolamine + Triacylglycerol (16:1(9Z)/20:5(5Z,8Z,11Z,14Z,17Z)/18:3(6Z,9Z,12Z)) = 1,2-Diacyl-sn-glycerol(16:1(9Z)/20:5(5Z,8Z,11Z,14Z,17Z)) + Phosphatidylethanolamine(18:2(9Z,12Z)/18:3(6Z,9Z,12Z))
